CUL3-REN (CUL3-REN/KCTD11)
Signalling relations curated in SPIKE. Organism: Homo sapiens.

Complex with members: KCTD11, CUL3
Downstream: CUL3-REN inhibits (-) HDAC1 by ubiquitination [Canettieri 2010, PMID 20081843]